prostaglandin E2 glyceryl ester
Homo sapiens, Comparative Toxicogenomics Database, MeSH C518978

Interactions in context:
- CES1 protein results in increased hydrolysis of prostaglandin E2 glyceryl ester (PMID 21049984)
- CES2 protein results in increased hydrolysis of prostaglandin E2 glyceryl ester (PMID 21049984)
- LYPLA2 protein results in increased hydrolysis of prostaglandin E2 glyceryl ester (PMID 25301951)
